rbpms (ZFIN:ZDB-GENE-161017-145)
Organism: Danio rerio
Type: Gene Ontology causal activity model

Annotated activities:
- rbpms acts causally upstream of or within erythrocyte differentiation [PMID 28017375]